RHEA:70883: L-glutamine(in) + L-glutamate(out) + Na(+)(out) + H(+)(out) = L-glutamine(out) + L-glutamate(in) + Na(+)(in) + H(+)(in)

Left side:
- L-glutamine [L-glutamine zwitterion] (inside): CHEBI:58359; formula C5H10N2O3, charge 0; SMILES NC(=O)CC[C@H]([NH3+])C(=O)[O-]
- L-glutamate [L-glutamate(1−)] (outside): CHEBI:29985; formula C5H8NO4, charge -1; SMILES [NH3+][C@@H](CCC(=O)[O-])C(=O)[O-]
- Na(+) [sodium(1+)] (outside): CHEBI:29101; formula Na, charge 1; SMILES [Na+]
- H(+) [hydron] (outside): CHEBI:15378; formula H, charge 1; SMILES [H+]
Right side:
- L-glutamine [L-glutamine zwitterion] (outside): CHEBI:58359; formula C5H10N2O3, charge 0; SMILES NC(=O)CC[C@H]([NH3+])C(=O)[O-]
- L-glutamate [L-glutamate(1−)] (inside): CHEBI:29985; formula C5H8NO4, charge -1; SMILES [NH3+][C@@H](CCC(=O)[O-])C(=O)[O-]
- Na(+) [sodium(1+)] (inside): CHEBI:29101; formula Na, charge 1; SMILES [Na+]
- H(+) [hydron] (inside): CHEBI:15378; formula H, charge 1; SMILES [H+]
Reaction SMILES (left to right): NC(=O)CC[C@H]([NH3+])C(=O)[O-].[NH3+][C@@H](CCC(=O)[O-])C(=O)[O-].[Na+].[H+]>>NC(=O)CC[C@H]([NH3+])C(=O)[O-].[NH3+][C@@H](CCC(=O)[O-])C(=O)[O-].[Na+].[H+]
Status: approved, transport across a membrane, chemically balanced.

Enzymes curated in Swiss-Prot (7 proteins, 7 organisms):
- Drosophila melanogaster (Fruit fly): Aralar, Electrogenic aspartate/glutamate antiporter Aralar, mitochondrial (Q9VA73; experimental; PMID:33497735)
- Homo sapiens (Human): SLC1A5, Neutral amino acid transporter B(0) (Q15758; experimental; PMID:32733894)
- Bos taurus (Bovine): SLC1A5, Neutral amino acid transporter B(0) (Q95JC7; by similarity)
- Macaca fascicularis (Crab-eating macaque) (Cynomolgus monkey): SLC1A5, Neutral amino acid transporter B(0) (Q4R8W8; by similarity)
- Mus musculus (Mouse): Slc1a5, Neutral amino acid transporter B(0) (P51912; by similarity)
- Oryctolagus cuniculus (Rabbit): SLC1A5, Neutral amino acid transporter B(0) (O19105; by similarity)
- Rattus norvegicus (Rat): Slc1a5, Neutral amino acid transporter B(0) (D3ZJ25; by similarity)

Literature: PMID:32733894
